FBXO21: innate immunity interactions
Curated in InnateDB. Organism: Homo sapiens.

FBXO21 interacts with CUL1 (physical association). affinity chromatography technology, PMID 21145461; anti tag coimmunoprecipitation, epithelial cell, embryonic kidney cell line, PMID 21145461
ZBTB46 interacts with FBXO21 (physical association). anti bait coimmunoprecipitation, epithelial cell, embryonic kidney cell line, PMID 26186194